Caption: Mechanism of action of traditional Chinese medicine. (A) Plagiochin E from Marchantia polymorpha inhibited chitin synthesis, Sodium houttuydata from Houttuynia cordata regulated gene expression related to β-1,3-glucan synthesis, and berberine from Coptis chinensis promoted cell wall components exposure. (B) Constituents affecting cell metabolism such as star anise and carvone extracts caused cytosolic acidification by inhibiting H+-ATPase, (+)-medioresinol, isolated from Sambucus williamsii, shikonin and Allium sativum (garlic) extracts caused oxidative stress by inducing the accumulation of reactive oxygen species, while curcumin synergistically enhanced the ROS generation ability of other antifungal agents. (C) Membrane-targeting components such as honokiol from Magnolia and carvone, menthol and menthone from Mentha piperita destroy membrane integrity by reducing ergosterol content, while OLI9, lariciresinol, and (+)-pinoresinol from Sambucus williamsii directly disrupt the membrane structure. (D) Honokiol and magnolol from Magnolia blocked hyphal formation by inhibiting the Ras1-cAMP-EFG1 signaling pathway, and licorice-derived compounds such as licochalcone A, glabridin, and glycyrrhizic acid impair fungal growth and morphogenesis. Licochalcone A, Purpurin from Rubia tinctorum inhibit fungal morphological development and biofilm formation
Paper: New antifungal strategies and drug development against WHO critical priority fungal pathogens. Yanjian Li, et al. Front Cell Infect Microbiol. 2025;15(NA). PMC12507853, F5
Pathway figure: Action of traditional Chinese medicine
